MAP3K7 (mitogen-activated protein kinase kinase kinase 7)
Homo sapiens, CollecTRI2

Regulator class: candidate transcription cofactor
Content: signed links from curated resources and from text mining of abstracts (ExTRI2); counts in brackets are statements of an increase or a decrease

Activated targets (136):
- MYLK (myosin light chain kinase): ExTRI2 (2 up, 0 down); PMID 30711488, 28520587
- TP53 (tumor protein p53): ExTRI2 (3 up, 1 down); PMID 32054925, 25118260, 27847434
- ATAT1 (alpha tubulin acetyltransferase 1): ExTRI2; PMID 30470856
- IL33 (interleukin 33): ExTRI2 (4 up, 0 down); PMID 26793709, 33043044, 33997712, 28684329
- CCL2 (C-C motif chemokine ligand 2): ExTRI2 (6 up, 1 down); PMID 35183823, 35413623, 15837794
- ALDH1A1 (aldehyde dehydrogenase 1 family member A1): ExTRI2; PMID 28521404
- NOS2 (nitric oxide synthase 2): ExTRI2 (6 up, 1 down); PMID 12969270, 25691123, 32673994
- IL6 (interleukin 6): ExTRI2 (22 up, 3 down); PMID 29926596, 28474507, 29128906, 33072559, 36607540, 22406003, 33836390, 26473505 and 9 more
- NLRP3 (NLR family pyrin domain containing 3): ExTRI2 (5 up, 2 down); PMID 29507056, 37930487, 27372869, 29273596, 38035075, 31850239, 37344721, 34741750
- RPS6 (ribosomal protein S6): ExTRI2; PMID 30969964
- IRF7 (interferon regulatory factor 7): ExTRI2; PMID 37930487
- SMAD7 (SMAD family member 7): ExTRI2 (3 up, 0 down); PMID 34560609, 12947087
- NFATC1 (nuclear factor of activated T cells 1): ExTRI2 (3 up, 0 down); PMID 16498455
- CEBPA (CCAAT enhancer binding protein alpha): ExTRI2; PMID 25512613
- TRPV1 (transient receptor potential cation channel subfamily V member 1): ExTRI2; PMID 18293403
- TIMP1 (TIMP metallopeptidase inhibitor 1): ExTRI2; PMID 36100336
- MMP3 (matrix metallopeptidase 3): ExTRI2 (2 up, 0 down); PMID 17559674, 28668088
- HCN4 (hyperpolarization activated cyclic nucleotide gated potassium channel 4): ExTRI2 (2 up, 0 down); PMID 37272627, 37184201
- IRF3 (interferon regulatory factor 3): ExTRI2; PMID 19955181
- NFE2 (nuclear factor, erythroid 2): ExTRI2; PMID 31302002
- DEFB103B (defensin beta 103B): ExTRI2; PMID 26733497
- CCL5 (C-C motif chemokine ligand 5): ExTRI2 (2 up, 0 down); PMID 26096887
- PLAUR (plasminogen activator, urokinase receptor): ExTRI2; PMID 9635917, 36100336
- MMP1 (matrix metallopeptidase 1): ExTRI2 (4 up, 1 down); PMID 16459052, 36246974, 11259586
- IL15 (interleukin 15): ExTRI2 (2 up, 0 down); PMID 27318153
- MAPK1 (mitogen-activated protein kinase 1): ExTRI2 (3 up, 0 down); PMID 21475303, 29926596, 34623791
- FOXP3 (forkhead box P3): ExTRI2; PMID 30917315
- SMAD2 (SMAD family member 2): ExTRI2; PMID 32566917
- NPPA (natriuretic peptide A): ExTRI2 (3 up, 0 down); PMID 16183734, 36302622
- FOS (Fos proto-oncogene, AP-1 transcription factor subunit): ExTRI2 (3 up, 0 down); PMID 11397816, 28446277
- MMP13 (matrix metallopeptidase 13): ExTRI2 (3 up, 0 down); PMID 16459052, 20213696, 25523394
- MAPK14 (mitogen-activated protein kinase 14): ExTRI2 (16 up, 3 down); PMID 20213696, 28674435, 34978330, 16293250, 24920674, 29777109, 29913119, 16107717 and 12 more
- SERPINE1 (serpin family E member 1): ExTRI2 (2 up, 0 down); PMID 22384029, 9635917, 36100336
- MAP2K7 (mitogen-activated protein kinase kinase 7): ExTRI2 (3 up, 0 down); PMID 17559674, 10224067
- DEFB4A (defensin beta 4A): ExTRI2; PMID 17982039
- MYC (MYC proto-oncogene, bHLH transcription factor): ExTRI2 (3 up, 1 down); PMID 29914415, 30153443, 35541911, 11668037, 23620411
- IKBKB (inhibitor of nuclear factor kappa B kinase subunit beta): ExTRI2 (7 up, 0 down); PMID 10187861, 19594441, 18037881, 22740410, 20659889, 26353931, 25736755
- IFNB1 (interferon beta 1): ExTRI2 (3 up, 0 down); PMID 23396947, 26085680, 22511786
- OCLN (occludin): ExTRI2; PMID 26347470
- INHBE (inhibin subunit beta E): ExTRI2; PMID 22313861
- SMAD3 (SMAD family member 3): ExTRI2; PMID 22384029
- TRAF6 (TNF receptor associated factor 6): ExTRI2 (2 up, 0 down); PMID 28974699, 28507161, 15836773
- SAR1A (secretion associated Ras related GTPase 1A): ExTRI2; PMID 36188194
- GSTA1 (glutathione S-transferase alpha 1): ExTRI2; PMID 28521404
- ADAM12 (ADAM metallopeptidase domain 12): ExTRI2; PMID 30753595
- VCAM1 (vascular cell adhesion molecule 1): ExTRI2; PMID 23421430, 37914735
- IRF1 (interferon regulatory factor 1): ExTRI2; PMID 18694960
- AIM2 (absent in melanoma 2): ExTRI2 (2 up, 0 down); PMID 37344721, 34741750
- ULK1 (unc-51 like autophagy activating kinase 1): ExTRI2 (2 up, 1 down); PMID 32693121, 29752434, 34760883
- SOX2 (SRY-box transcription factor 2): ExTRI2; PMID 34075691
- NLRC4 (NLR family CARD domain containing 4): ExTRI2 (2 up, 0 down); PMID 34741750, 37344721
- PRKAA1 (protein kinase AMP-activated catalytic subunit alpha 1): ExTRI2 (2 up, 0 down); PMID 18508608, 25229685, 28389629
- CD69 (CD69 molecule): ExTRI2; PMID 23696902
- MUC5AC (mucin 5AC, oligomeric mucus/gel-forming): ExTRI2 (3 up, 0 down); PMID 15485666, 26318254
- ITPR1 (inositol 1,4,5-trisphosphate receptor type 1): ExTRI2; PMID 28521404
- COL1A1 (collagen type I alpha 1 chain): ExTRI2; PMID 23594990
- JUN (Jun proto-oncogene, AP-1 transcription factor subunit): ExTRI2; PMID 28446277, 34830460
- AKT1 (AKT serine/threonine kinase 1): ExTRI2 (2 up, 0 down); PMID 21233843, 32010124, 29712904
- IL32 (interleukin 32): ExTRI2 (3 up, 0 down); PMID 26151454
- NLK (nemo like kinase): ExTRI2 (4 up, 0 down); PMID 10391247, 12482967, 15082531, 20194509
- HIF1A (hypoxia inducible factor 1 subunit alpha): ExTRI2; PMID 36607540
- CFLAR (CASP8 and FADD like apoptosis regulator): ExTRI2 (2 up, 0 down); PMID 29296860, 37591930
- RELA (RELA proto-oncogene, NF-kB subunit): ExTRI2 (6 up, 0 down); PMID 24009751, 32338995, 23646170, 30711488, 17172402, 32445727, 36607540
- ATF2 (activating transcription factor 2): ExTRI2 (4 up, 0 down); PMID 36302622, 17626013, 10085140, 16125722
- RUNX2 (RUNX family transcription factor 2): ExTRI2 (2 up, 0 down); PMID 17952062, 23594990
- PTGS2 (prostaglandin-endoperoxide synthase 2): ExTRI2 (8 up, 2 down); PMID 21159881, 34560609, 20615388, 21475303, 21700681, 28844021, 16050801, 28553282 and 1 more
- ISL1 (ISL LIM homeobox 1): ExTRI2 (2 up, 0 down); PMID 37184201, 37272627
- CCL20 (C-C motif chemokine ligand 20): ExTRI2; PMID 33611057
- CYP3A5 (cytochrome P450 family 3 subfamily A member 5): ExTRI2; PMID 28521404
- CAST (calpastatin): ExTRI2; PMID 23773963
- HIPK2 (homeodomain interacting protein kinase 2): ExTRI2 (2 up, 0 down); PMID 23565059, 15082531
- IL25 (interleukin 25): ExTRI2; PMID 28684329
- TCF4 (transcription factor 4): ExTRI2; PMID 36302622
- NFKBIA (NFKB inhibitor alpha): ExTRI2 (3 up, 2 down); PMID 21159881, 28560435, 23646170, 35082669
- MCL1 (MCL1 apoptosis regulator, BCL2 family member): ExTRI2 (2 up, 0 down); PMID 23523871, 20168333
- MAP2K4 (mitogen-activated protein kinase kinase 4): ExTRI2 (4 up, 0 down); PMID 17559674, 28874783, 9079627
- MTOR (mechanistic target of rapamycin kinase): ExTRI2 (2 up, 1 down); PMID 31214512, 29712904, 34760883
- GATA1 (GATA binding protein 1): ExTRI2; PMID 34930825
- EPHA4 (EPH receptor A4): ExTRI2; PMID 10224067
- ICAM1 (intercellular adhesion molecule 1): ExTRI2 (2 up, 3 down); PMID 23333803, 28844021, 37914735, 26334375
- XIAP (X-linked inhibitor of apoptosis): ExTRI2 (3 up, 0 down); PMID 16157589, 23620411, 35541911
- VEGFA (vascular endothelial growth factor A): ExTRI2; PMID 31662989
- CXCL10 (C-X-C motif chemokine ligand 10): ExTRI2; PMID 20164184
- BCL2 (BCL2 apoptosis regulator): ExTRI2 (6 up, 2 down); PMID 21159881, 23523871, 28560435, 29914415, 23620411, 28446277, 30153443, 29240787 and 2 more
- TCF3 (transcription factor 3): ExTRI2; PMID 36302622
- MKNK1 (MAPK interacting serine/threonine kinase 1): ExTRI2; PMID 23401599
- TAB1 (TGF-beta activated kinase 1 (MAP3K7) binding protein 1): ExTRI2; PMID 22216226, 36746980
- PARP14 (poly(ADP-ribose) polymerase family member 14): ExTRI2; PMID 29082699
- MAPK8 (mitogen-activated protein kinase 8): ExTRI2 (35 up, 2 down); PMID 16809784, 17559674, 20065289, 28874783, 12351623, 16157589, 16893890, 18293403 and 24 more
- MAPK12 (mitogen-activated protein kinase 12): ExTRI2; PMID 28507161
- CXCL5 (C-X-C motif chemokine ligand 5): ExTRI2 (3 up, 0 down); PMID 32338995
- MUC2 (mucin 2, oligomeric mucus/gel-forming): ExTRI2; PMID 12237307
- TNF (tumor necrosis factor): ExTRI2 (5 up, 2 down); PMID 16459052, 33177202, 27671672, 29914415, 37914735, 32873150, 26023919
- SOD2 (superoxide dismutase 2): ExTRI2; PMID 24072697
- IL2 (interleukin 2): ExTRI2 (3 up, 0 down); PMID 16293250
- MAPK9 (mitogen-activated protein kinase 9): ExTRI2 (4 up, 0 down); PMID 9079627, 12143039
- APP (amyloid beta precursor protein): ExTRI2; PMID 14550290
- ARRB1 (arrestin beta 1): ExTRI2; PMID 28521404
- CAMP (cathelicidin antimicrobial peptide): ExTRI2; PMID 28872665
- BCL2L1 (BCL2 like 1): ExTRI2 (3 up, 0 down); PMID 18586026, 23620411, 35541911
- CXCL8 (C-X-C motif chemokine ligand 8): ExTRI2 (29 up, 2 down); PMID 28347884, 29926596, 21159881, 23409168, 36607540, 21700681, 11050078, 26473505 and 16 more
- INHBA (inhibin subunit beta A): ExTRI2; PMID 12670941
- IRF5 (interferon regulatory factor 5): ExTRI2; PMID 26085680
- PLAU (plasminogen activator, urokinase): ExTRI2 (2 up, 0 down); PMID 29709340, 9635917, 36100336
- BMP2 (bone morphogenetic protein 2): ExTRI2; PMID 29913119
- VHL (von Hippel-Lindau tumor suppressor): ExTRI2; PMID 19419968
- IL17A (interleukin 17A): ExTRI2 (2 up, 0 down); PMID 28039186
- ST6GALNAC1 (ST6 N-acetylgalactosaminide alpha-2,6-sialyltransferase 1): ExTRI2; PMID 30854566
- NGF (nerve growth factor): ExTRI2 (3 up, 0 down); PMID 30799163, 31077183, 25529198
- ZSCAN4 (zinc finger and SCAN domain containing 4): ExTRI2; PMID 29712904
- LEF1 (lymphoid enhancer binding factor 1): ExTRI2; PMID 36302622, 20194509
- CD274 (CD274 molecule): ExTRI2 (2 up, 0 down); PMID 29901173
- SOX9 (SRY-box transcription factor 9): ExTRI2 (2 up, 0 down); PMID 34075691, 29059173
- CHUK (component of inhibitor of nuclear factor kappa B kinase complex): ExTRI2 (3 up, 0 down); PMID 10187861, 10094049, 22740410
- TRAF2 (TNF receptor associated factor 2): ExTRI2; PMID 23620411
- RRS1 (regulator of ribosome synthesis 1): ExTRI2; PMID 32054925
- MAP1LC3A (microtubule associated protein 1 light chain 3 alpha): ExTRI2; PMID 28389629
- MAP2K6 (mitogen-activated protein kinase kinase 6): ExTRI2; PMID 8663074
- NFKB1 (nuclear factor kappa B subunit 1): ExTRI2, SIGNOR (3 up, 0 down); PMID 9480845, 24009751
- PRKAB1 (protein kinase AMP-activated non-catalytic subunit beta 1): ExTRI2 (6 up, 0 down); PMID 32693121, 23378049, 26709386, 29752434, 23743198, 29991651
- WNT5A (Wnt family member 5A): ExTRI2 (6 up, 0 down); PMID 24728340, 19424602
- ID1 (inhibitor of DNA binding 1): ExTRI2; PMID 27048361
- SHOX2 (SHOX homeobox 2): ExTRI2 (2 up, 0 down); PMID 37184201, 37272627
- DNMT3A (DNA methyltransferase 3 alpha): ExTRI2; PMID 30739244
- CYBB (cytochrome b-245 beta chain): ExTRI2; PMID 21475303
- CCR7 (C-C motif chemokine receptor 7): ExTRI2 (3 up, 1 down); PMID 25557171, 19049961
- FN1 (fibronectin 1): ExTRI2 (4 up, 2 down); PMID 27094066, 27175834, 29201199, 34504485, 33236534
- PRNP (prion protein (Kanno blood group)): ExTRI2 (2 up, 0 down); PMID 33767435
- MAP2K3 (mitogen-activated protein kinase kinase 3): ExTRI2 (2 up, 0 down); PMID 8663074, 18299321
- SAA3P (serum amyloid A3, pseudogene): ExTRI2; PMID 21335610
- MYH7 (myosin heavy chain 7): ExTRI2; PMID 16183734
- MAP3K4 (mitogen-activated protein kinase kinase kinase 4): ExTRI2 (2 up, 0 down); PMID 10882101, 11809792
- ABCB1 (ATP binding cassette subfamily B member 1): ExTRI2 (4 up, 1 down); PMID 31376257, 30114619
- MMP9 (matrix metallopeptidase 9): ExTRI2 (3 up, 3 down); PMID 37041137, 28844021, 21700681, 31831717
- HMOX1 (heme oxygenase 1): ExTRI2; PMID 10986282
- ADAMTS4 (ADAM metallopeptidase with thrombospondin type 1 motif 4): ExTRI2 (5 up, 0 down); PMID 34718343, 36775566, 28668088

Repressed targets (56):
- ACAN (aggrecan): ExTRI2 (0 up, 2 down); PMID 24547725, 25776267
- APOM (apolipoprotein M): ExTRI2 (0 up, 3 down); PMID 28039587
- AXIN2 (axin 2): ExTRI2; PMID 25524577
- BAX (BCL2 associated X, apoptosis regulator): ExTRI2; PMID 36126783, 28446277
- BCL10 (BCL10 immune signaling adaptor): ExTRI2; PMID 23297344
- BIRC3 (baculoviral IAP repeat containing 3): ExTRI2 (1 up, 1 down); PMID 21159881, 26291056
- BOK (BCL2 family apoptosis regulator BOK): ExTRI2; PMID 37131821
- CASP3 (caspase 3): ExTRI2; PMID 19421137
- CCN2 (cellular communication network factor 2): ExTRI2; PMID 20544797
- CCND1 (cyclin D1): ExTRI2 (1 up, 1 down); PMID 33072559, 25524577
- CDH1 (cadherin 1): ExTRI2 (1 up, 2 down); PMID 21098640, 27094066
- CDK2 (cyclin dependent kinase 2): ExTRI2; PMID 17173073
- CDKN1A (cyclin dependent kinase inhibitor 1A): ExTRI2 (1 up, 1 down); PMID 31665064, 22490020
- CEBPB (CCAAT enhancer binding protein beta): ExTRI2 (0 up, 2 down); PMID 26002466
- COL2A1 (collagen type II alpha 1 chain): ExTRI2; PMID 15743758
- CTNNB1 (catenin beta 1): ExTRI2; PMID 25524577, 29913119
- CX3CL1 (C-X3-C motif chemokine ligand 1): ExTRI2; PMID 32673994
- CXCL1 (C-X-C motif chemokine ligand 1): ExTRI2 (0 up, 2 down); PMID 21159881, 28844021
- CXCL12 (C-X-C motif chemokine ligand 12): ExTRI2 (1 up, 2 down); PMID 26002466
- CYP4A11 (cytochrome P450 family 4 subfamily A member 11): ExTRI2; PMID 26875149
- DAPK1 (death associated protein kinase 1): ExTRI2; PMID 22096027
- EGFR (epidermal growth factor receptor): ExTRI2 (2 up, 3 down); PMID 17327237, 19687304, 28521404, 25704183, 19393267
- EGR1 (early growth response 1): ExTRI2 (0 up, 3 down); PMID 31521893, 28521404
- GPHB5 (glycoprotein hormone subunit beta 5): ExTRI2; PMID 19419968
- GUCY1A1 (guanylate cyclase 1 soluble subunit alpha 1): ExTRI2; PMID 32374672
- ID3 (inhibitor of DNA binding 3): ExTRI2; PMID 26322481
- IFNA1 (interferon alpha 1): ExTRI2; PMID 34978330
- IKBKG (inhibitor of nuclear factor kappa B kinase regulatory subunit gamma): ExTRI2; PMID 28974699
- IL1A (interleukin 1 alpha): ExTRI2 (0 up, 2 down); PMID 28844021, 37914735
- IL1B (interleukin 1 beta): ExTRI2 (0 up, 3 down); PMID 28844021, 27671672
- ITGB1 (integrin subunit beta 1): ExTRI2; PMID 19419968
- ITGB5 (integrin subunit beta 5): ExTRI2; PMID 19419968
- MALT1 (MALT1 paracaspase): ExTRI2; PMID 32388054
- MAP3K3 (mitogen-activated protein kinase kinase kinase 3): ExTRI2 (1 up, 3 down); PMID 27671672, 16260783, 26491199
- MAP3K5 (mitogen-activated protein kinase kinase kinase 5): ExTRI2 (0 up, 2 down); PMID 21475303, 24082073
- MYB (MYB proto-oncogene, transcription factor): ExTRI2 (0 up, 2 down); PMID 18765672, 16055500
- NEUROG3 (neurogenin 3): ExTRI2 (1 up, 1 down); PMID 12670941
- NFE2L2 (NFE2 like bZIP transcription factor 2): ExTRI2 (0 up, 2 down); PMID 26002466, 38154547
- NR0B2 (nuclear receptor subfamily 0 group B member 2): ExTRI2; PMID 25807993
- NUMBL (NUMB like endocytic adaptor protein): ExTRI2; PMID 28974699
- PDGFB (platelet derived growth factor subunit B): ExTRI2; PMID 19419968
- PPARA (peroxisome proliferator activated receptor alpha): ExTRI2; PMID 9556573
- PPARG (peroxisome proliferator activated receptor gamma): ExTRI2 (0 up, 4 down); PMID 17952062, 25358355, 12598905
- PTHLH (parathyroid hormone like hormone): ExTRI2 (1 up, 1 down); PMID 21700681, 28521404
- RAC1 (Rac family small GTPase 1): ExTRI2 (1 up, 1 down); PMID 17156131, 24113182
- RHOA (ras homolog family member A): ExTRI2 (0 up, 2 down); PMID 24113182, 19419968
- RIPK1 (receptor interacting serine/threonine kinase 1): ExTRI2 (2 up, 3 down); PMID 32071228, 37329446, 29393502, 28842570, 30146158
- RXRA (retinoid X receptor alpha): ExTRI2; PMID 9556573
- SIGMAR1 (sigma receptor chaperone 1): ExTRI2; PMID 32653342
- SKIL (SKI like proto-oncogene): ExTRI2 (0 up, 2 down); PMID 31028803
- SNAI1 (snail family transcriptional repressor 1): ExTRI2; PMID 24113182
- SPTBN1 (spectrin beta, non-erythrocytic 1): ExTRI2; PMID 23460728
- TERT (telomerase reverse transcriptase): ExTRI2 (0 up, 2 down); PMID 17325661, 24920674
- TGFB1 (transforming growth factor beta 1): ExTRI2 (1 up, 1 down); PMID 29201199, 29558695, 12947087
- YAP1 (Yes1 associated transcriptional regulator): ExTRI2; PMID 38154547
- ZEB1 (zinc finger E-box binding homeobox 1): ExTRI2; PMID 24113182

Targets with no sign in the literature, given a positive sign by the database's default rules (19):
- CASP8 (caspase 8): ExTRI2; PMID 27685625
- MYLK3 (myosin light chain kinase 3): ExTRI2; PMID 37649894
- MAP3K8 (mitogen-activated protein kinase kinase kinase 8): ExTRI2; PMID 32338995
- RASSF9 (Ras association domain family member 9): ExTRI2; PMID 33717835
- ETV4 (ETS variant transcription factor 4): ExTRI2; PMID 34623791
- USP8 (ubiquitin specific peptidase 8): ExTRI2; PMID 35361778
- CASP7 (caspase 7): ExTRI2; PMID 31665064
- HTT (huntingtin): ExTRI2; PMID 9556573
- FAS (Fas cell surface death receptor): ExTRI2; PMID 29914415
- PTEN (phosphatase and tensin homolog): ExTRI2; PMID 29914415
- PAK1 (p21 (RAC1) activated kinase 1): ExTRI2; PMID 27117533
- HNF4A (hepatocyte nuclear factor 4 alpha): ExTRI2; PMID 20194509
- GSDMD (gasdermin D): ExTRI2; PMID 30361383
- IL9 (interleukin 9): ExTRI2; PMID 21498517
- CASP8AP2 (caspase 8 associated protein 2): ExTRI2; PMID 29914415
- KITLG (KIT ligand): ExTRI2; PMID 21233843
- CXCR4 (C-X-C motif chemokine receptor 4): ExTRI2; PMID 37964831
- SMAD4 (SMAD family member 4): ExTRI2; PMID 31665064
- PRKAA2 (protein kinase AMP-activated catalytic subunit alpha 2): ExTRI2; PMID 21963396
